Pathway figure: The mevalonate biosynthetic pathway in which farnesol is formed
Paper: Flip-Flopping Retinal in Microbial Rhodopsins as a Template for a Farnesyl/Prenyl Flip-Flop Model in Eukaryote GPCRs. Arnold De Loof, et al. Front Neurosci. 2019;13:465. PMC6515946, F2

Caption: The mevalonate biosynthetic pathway in which farnesol is formed. The initial steps up to the synthesis of farnesyl-PP and farnesol are identical in insects and vertebrates. Later steps are different. Because Ecdysozoa ( = arthropods and nematodes) do not have the gene coding for squalene synthase, they cannot synthesize squalene and cholesterol by themselves. They acquire cholesterol from the food, as a vitamin, or by metabolization of some (ecdy)steroids. Insects can make esters of farnesol, the Juvenile Hormones (JHs), that are more potent than farnesol itself in specific bioassays for JH. Vertebrates do not make JHs, but some plants do. Adapted from and .
